Candidate Homo sapiens genes, from OCR of the figure and alias matching: SRC, NOX1, NOX4

Caption: (i) ROS is a major by-product of aerobic metabolism and plays a dual role in cancer cell life-cycle: below a certain threshold, increasing amounts of ROS promotes cell proliferation through pathways of extracellular-signal-regulated kinases (ERKs) and cell survival factors such as Akt. However, ROS leads to cell apoptosis when its concentration is over the toxic threshold. Additionally, ROS may play a function in up-regulating HIF-1 expression, which in turn results in increasing the production of angiogenesis factor VEGF. (ii) GSH (glutathione) is the most abundant antioxidant produced by cancer cells to protect themselves from oxidative stress; it can remove ROS (mostly ) with the help of enzyme . (iii) Large amount of hydrogen ions are produced as a consequence of glucose metabolism, and are pumped out by abnormally expressed proton transporters. There is evidence indicating that acidic extracellular environment induces VEGF production through the ERK/MAPK signaling pathway.
Paper: Involvement of Tumor Macrophage HIFs in Chemotherapy Effectiveness: Mathematical Modeling of Oxygen, pH, and Glutathione. Duan Chen, et al. PLoS One. 2014;9(10):e107511. PMC4189793, Figure 1
Pathway figure: Involvement of Tumor Macrophage HIFs in Chemotherapy Effectiveness: Mathematical Modeling of Oxygen, pH, and Glutathione
